Pycard (PYD and CARD domain containing)
Mus musculus, PhosphoSitePlus regulatory sites

Protein type: Adaptor/scaffold; Tumor suppressor
UniProt: Q9EPB4

Modified sites with a known effect (2):
- K55 ubiquitylation: DAIDLTDkLVSYYLE | function: molecular association, regulation | protein binding: NLRP3 (induced); PYCARD (induced) | note: PYCARD oigomerization, NLRP3 infammasome activation | PMID 34706239
- Y144 phosphorylation: SVLTEGQyQAVRAET | domain CARD | function: molecular association, regulation | protein binding: PYCARD (induced) | PMID 35196496
